Vdac1: innate immunity interactions
Curated in InnateDB. Organism: Mus musculus.

- Cd40 physically associates with Vdac1 (physical association). anti bait coimmunoprecipitation, T cell, spleen, PMID 22685601